Multifunctional organoboron compounds for scalable natural product synthesis
Multifunctional organoboron compounds for scalable natural product synthesis. Fanke Meng, et al. Nature. 2014 Sep 18;513(7518):367-374. PMC4267680, Figure 3

a, Low efficiency with some NHC–Cu-catalyzed reactions is due to a competitive pathway arising from undesirable chemoselectivity. b, The efficiency of the multicomponent process hinges on the catalyst possessing the appropriate steric and electronic attributes. c, Modification of the chiral NHC ligand indicates that the optimal Cu-based catalyst is likely a monodentate complex with an N-alkyl side chain containing the sole stereogenic center. d, DFT calculations point to a mode of transformation I leading to the major enantiomer (vs. III). The uniformly exceptional branch or SN2′ selectivity (vs. linear or SN2), despite the involvement of a neutral monodentate NHC–Cu catalyst, might be due to steric facilitation of the reductive elimination step (vs. π-allyl formation) via II and IV. e, Evidence for the importance of Cu–phosphate chelation to reaction efficiency. Abbreviation: Dipp = 2,6-(i-Pr)2C6H3, TBS = (t-Bu)Me2Si.
